Organism: Yersinia pestis (strain Pestoides F)

Sub-pathway: D-xylulose 5-phosphate from L-arabinose (bacterial route)
Step 1 of 3: L-arabinose isomerase, gene araA (YPDSF_0881), UniProt A4TJ19, EC 5.3.1.4
  beta-L-arabinopyranose = L-ribulose [RHEA:14821]
  Cofactors: Mn(2+)
  Function: Catalyzes the conversion of L-arabinose to L-ribulose.
  Evidence for the pathway: by sequence model

Pathway: L-arabinose degradation via L-ribulose (carbohydrate degradation) in Yersinia pestis (strain Pestoides F).
